Pathway figure: Map of central carbon metabolism highlighting CceR and AkgR targets
Paper: CceR and AkgR Regulate Central Carbon and Energy Metabolism in Alphaproteobacteria. Saheed Imam, et al. mBio. 2015 Jan-Feb;6(1):e02461-14. PMC4323418, F7
Automatic matches of the figure's words to Homo sapiens gene names (unchecked): EDA, CIT, MAL

Caption: Map of central carbon metabolism highlighting CceR and AkgR targets. Metabolic map highlighting genes regulated by CceR and AkgR in R. sphaeroides and the entry points of various carbon sources into central metabolism. The figure is adapted from from reference . pgi (glucose-6-phosphate isomerase; RSP_2736), zwf (glucose-6-phosphate 1-dehydrogenase; RSP_2734), pgl (6-phosphogluconolactonase; RSP_2735), edd (6-phosphogluconate dehydratase; RSP_2646), eda (KDPG/KHG bifunctional aldolase; RSP_2645), fbaB (fructose-bisphosphate aldolase; RSP_4045), pckA (phosphoenolpyruvate carboxykinase; RSP_1680), sucAB (α-ketoglutarate dehydrogenase; RSP_0965-4), sucCD (succinyl-CoA synthetase; RSP_0967-6), sdh (succinate dehydrogenase; RSP_0974-9), atpHAGDC (F0F1 ATP synthase; RSP_2296-2300), atpIBEXF (F0F1 ATP synthase; RSP_1039-35). TCA, tricarboxylic acid; G6P, glucose 6-phosphate; F6P, fructose 6-phosphate; FBP, fructose 1,6-bisphosphate; G3P, glyceraldehyde 3-phosphate; DHAP, dihydroxyacetone phosphate; 6PGL, phosphoglucono-δ-lactone; 6PG, 6-phosphogluconate; KDPG, 2-keto-3-deoxy-6-phosphogluconate; PEP, phosphoenolpyruvate; Pyr, pyruvate; A-CoA, acetyl-CoA; CIT, citrate; ISOCIT, isocitrate; 2-OG, 2-oxoglutarate (α-ketoglutarate); SUCC-CoA, succinyl CoA; SUCC, succinate; FUM, fumarate; MAL, malate; OAA, oxaloacetate; PPP, pentose phosphate pathway.
